# ZNF205
Organism: Homo sapiens
Identifier: O95201
Protein name: Transcriptional repressor RHIT

Regulation collected from pathway and interaction resources:
1. FOXP3 (Forkhead box protein P3) induces transcription of ZNF205 [TRRUST, DoRothEA confidence D; PMID 22306510]
2. GABPA (GA-binding protein alpha chain) induces transcription of ZNF205 [ENCODE-proximal, TRRUST, DoRothEA confidence D; PMID 22306510]
3. Transcription factors without a cited paper, each regulates transcription of ZNF205: STAT1 [KEGG, PAZAR, DoRothEA confidence A]
4. Binding partners, no direction known: CALCOCO2 [HPRD, SPIKE; PMID 16189514]; CCDC85B [HPRD, SPIKE; PMID 16189514]; MDFI [HPRD, SPIKE; PMID 16189514, 16713569]; TRAF2 [HPRD, SPIKE; PMID 16189514, 16713569]; UBQLN4 [HPRD, Lit-BM-17, SPIKE; PMID 16713569]

Intercellular roles and location: intracellular